Schematic overview of the flavonoid biosynthetic pathway and regulation in tomato fruit
Characterization of a New Pink-Fruited Tomato Mutant Results in the Identification of a Null Allele of the SlMYB12 Transcription Factor. Josefina-Patricia Fernandez-Moreno, et al. Plant Physiol. 2016 Jul;171(3):1821-1836. PMC4936558, F1

Schematic overview of the flavonoid biosynthetic pathway and regulation in tomato fruit. The amino acid l-Phe is transformed into naringenin chalcone by the action of PAL, C4H, 4CL, and CHS enzymes. Naringenin chalcone is the precursor of different flavonoid classes: chalcones, flavonones, flavones, isoflavones, dihydroflavonols, and flavonols. SlMYB12 is the main activator of the flavonol biosynthetic branch to act on PAL, 4CL, CHS, CHI, F3H, and FLS genes (; ). 3GT, 3-O-GLYCOSYL TRANSFERASE; RT, RHAMNOSYL TRANSFERASE.
